Relations of Homo sapiens MIR607 in Comparative Toxicogenomics Database, through Pathway Commons

MIR607 is affected by chromium(6+) [PMID 35101437]; progesterone [PMID 22950660].